CCR10: pathway-derived functional interactions
Reactome functional interaction network. Organism: Homo sapiens.

- CCR10 acts on [activation] GRK6.
- CCR10 is acted on by [expression control] NFKB1.
- CCR10 is functionally linked, without direction, to [same complex, shared input] CCL18, CCL20, CCL21, CCL26, CCL27, CCL28, CX3CL1, GNAI1, GNAI2, GNAI3, GNAT3, GNB1, GNG2.
- CCR10 is functionally linked, without direction, to [same complex] GNA15, GNB3, GNG10, GNG12, GNG3, GNG4, GNG5, GNG7, GNG8.
- CCR10 is inhibited by (-) [inhibition] GPSM1, GPSM3.